SHANK3: innate immunity interactions
Curated in InnateDB. Organism: Homo sapiens.

- PLCG1 interacts with SHANK3 (physical association). peptide array, PMID 17474147